EC 6.3.2.42: N-acetylaspartylglutamylglutamate synthase (BRENDA)
Reaction: 2 ATP + N-acetyl-L-aspartate + 2 L-glutamate = 2 ADP + 2 phosphate + N-acetyl-L-aspartyl-L-glutamyl-L-glutamate
Class: Ligases > Forming carbon-nitrogen bonds > Acid—amino-acid ligases (peptide synthases)
Synonyms: N-acetylaspartylglutamate synthetase II, N-acetylaspartylglutamylglutamate synthetase, NAAG synthetase II, NAAG(2) synthase, NAAGS-II, RIMKLA

Protein in Mus musculus: Rimkla (Q6PFX8) [Lodder-Gadaczek 2011]; studied in [Becker 2021]
Natural substrates and products in Mus musculus: 2 ATP + N-acetyl-L-aspartate + 2 L-glutamate -> 2 ADP + 2 phosphate + N-acetyl-L-aspartyl-L-glutamyl-L-glutamate [Lodder-Gadaczek 2011, Becker 2021]; ATP + N-acetyl-L-aspartate + L-glutamate -> ADP + phosphate + N-acetyl-L-aspartyl-L-glutamyl-L-glutamate [Lodder-Gadaczek 2011]
Substrates and products in Mus musculus: 2 ATP + N-acetyl-L-aspartate + 2 L-glutamate -> 2 ADP + 2 phosphate + N-acetyl-L-aspartyl-L-glutamyl-L-glutamate (the enzyme also has the activity of EC 6.3.2.41, N-acetylaspartylglutamate synthase) [Lodder-Gadaczek 2011]
Cofactors in Mus musculus: ATP [Lodder-Gadaczek 2011]
Function in Mus musculus: malfunction (mice deficient in the enzyme gene are impaired in a novel object recognition task) [Becker 2021]; physiological function (N-acetyl-L-aspartyl-L-glutamate synthesized by the enzyme is directly involved in the memory consolidation underlying the novel object recognition task) [Becker 2021]
Localisation in Mus musculus: cytosol [Lodder-Gadaczek 2011]
Source tissue in Mus musculus: brain [Lodder-Gadaczek 2011]; brain stem [Lodder-Gadaczek 2011]; central nervous system (highest expression levels in the brain stem and spinal cord, almost undetectable in the neocortex) [Lodder-Gadaczek 2011]; cerebellum [Lodder-Gadaczek 2011]; cerebellum (strong expression is restricted to deep cerebellar nuclei) [Lodder-Gadaczek 2011]; forebrain [Lodder-Gadaczek 2011]; kidney [Lodder-Gadaczek 2011]; sciatic nerve [Lodder-Gadaczek 2011]; spinal cord [Lodder-Gadaczek 2011]; spinal cord (expression is found in the ventral and dorsal horns of gray matter in laminae III to X, but is low or absent in laminae I and II) [Lodder-Gadaczek 2011]; testis [Lodder-Gadaczek 2011]; thymus [Lodder-Gadaczek 2011]; brain stem (most abundant) [Becker 2021]; hippocampus (in hippocampus, the enzyme is detectable in neurons expressing parvalbumin) [Becker 2021]; spinal cord (most abundant) [Becker 2021]
Subunits in Mus musculus: x * 42000, SDS-PAGE [Lodder-Gadaczek 2011]; x * about 50000, SDS-PAGE [Becker 2021]
Molecular weight in Mus musculus: 42000 Da (x * 42000, SDS-PAGE) [Lodder-Gadaczek 2011]
Cloning in Mus musculus: expressed as FLAG epitope-tagged protein in HEK-293T and CHO-K1 cells [Lodder-Gadaczek 2011]; expressed as FLAG epitope-tagged protein in HEK-293T and CHO-K1 cells. Because hexahistidine-tagged Escherichia coli-expressed enzyme using bacterial expressed protein [Lodder-Gadaczek 2011]; expressed in HeLa cells [Becker 2021]
Names used in Mus musculus: N-acetylaspartylglutamate synthetase II [Lodder-Gadaczek 2011]; N-acetylaspartylglutamylglutamate synthetase [Lodder-Gadaczek 2011]; NAAG synthetase II [Lodder-Gadaczek 2011, Becker 2021]; NAAG(2) synthase [Lodder-Gadaczek 2011]; NAAGS-II [Lodder-Gadaczek 2011, Becker 2021]; RIMKLA (gene name, ambiguous) [Lodder-Gadaczek 2011]; NAAG hydrolase glutamate carboxypeptidase II [Becker 2021]; RIMKLA [Becker 2021]

References:
[Lodder-Gadaczek 2011] Lodder-Gadaczek, J.; Becker, I.; Gieselmann, V.; Wang-Eckhardt, L.; Eckhardt, M. N-Acetylaspartylglutamate synthetase II synthesizes N-acetylaspartylglutamylglutamate (2011), J. Biol. Chem., 286, 16693-16706.
[Becker 2021] Becker, I.; Wang-Eckhardt, L.; Lodder-Gadaczek, J.; Wang, Y.; Gruenewald, A.; Eckhardt, M. Mice deficient in the NAAG synthetase II gene Rimkla are impaired in a novel object recognition task (2021), J. Neurochem., 157, 2008-2023.